ADP-L-glycero-beta-D-manno-heptose biosynthesis in Bradyrhizobium sp. (strain BTAi1 / ATCC BAA-1182)

Class: Nucleotide-sugar biosynthesis

Sub-pathway: ADP-L-glycero-beta-D-manno-heptose from D-glycero-beta-D-manno-heptose 7-phosphate
Step 1 of 4: Bifunctional protein HldE, gene hldE (BBta_5668), UniProt A5EN78, EC 2.7.1.167, 2.7.7.70
  D-glycero-beta-D-manno-heptose 7-phosphate + ATP = D-glycero-beta-D-manno-heptose 1,7-bisphosphate + ADP + H(+) [RHEA:27473]
  D-glycero-beta-D-manno-heptose 1-phosphate + ATP + H(+) = ADP-D-glycero-beta-D-manno-heptose + diphosphate [RHEA:27465]
  Evidence for the pathway: by sequence model
Step 3 of 4: Bifunctional protein HldE, gene hldE (BBta_5668), UniProt A5EN78, EC 2.7.1.167, 2.7.7.70
  D-glycero-beta-D-manno-heptose 7-phosphate + ATP = D-glycero-beta-D-manno-heptose 1,7-bisphosphate + ADP + H(+) [RHEA:27473]
  D-glycero-beta-D-manno-heptose 1-phosphate + ATP + H(+) = ADP-D-glycero-beta-D-manno-heptose + diphosphate [RHEA:27465]
  Function: Catalyzes the phosphorylation of D-glycero-D-manno-heptose 7-phosphate at the C-1 position to selectively form D-glycero-beta-D-manno-heptose-1,7-bisphosphate.
  Function: Catalyzes the ADP transfer from ATP to D-glycero-beta-D-manno-heptose 1-phosphate, yielding ADP-D-glycero-beta-D-manno-heptose.
  Evidence for the pathway: by sequence model
